UNK (unkempt homolog (Drosophila))
Signalling relations curated in SPIKE. Organism: Homo sapiens.

- Interacts with: ATXN1 (Y2H) [PMID 16713569, 17145710]